Reaction: 2 a reduced ferredoxin [iron-sulfur] cluster + 2 H(+) + a 1-oleoyl 2-acyl-[glycerolipid] + O2 = 2 an oxidized ferredoxin [iron-sulfur] cluster + a 1-linoleoyl 2-acyl-[glycerolipid] + 2 H2O
Mass and charge balanced.
Compounds:
- a reduced ferredoxin [iron-sulfur] cluster (MNXM169; metacycM:Reduced-ferredoxins), Fe2S2*8, charge 1, SMILES [*][*][Fe+2]1([*][*])[S-2][Fe+3]([*][*])([*][*])[S-2]1
- H(+) (MNXM1; mnx:PROTON), H, charge 1, SMILES [H+]
- a 1-oleoyl 2-acyl-[glycerolipid] (MNXM728805; metacycM:1-oleoyl-2-acyl-glycerolipids), C22H38O5*2, charge 0, SMILES [*]OC[C@@H](COC(=O)CCCCCCC/C=C\CCCCCCCC)OC([*])=O
- O2 (MNXM735438; chebi:15379), O2, charge 0, SMILES O=O
- an oxidized ferredoxin [iron-sulfur] cluster (MNXM178; metacycM:Oxidized-ferredoxins), Fe2S2*8, charge 2, SMILES [*][*][Fe+3]1([*][*])[S-2][Fe+3]([*][*])([*][*])[S-2]1
- a 1-linoleoyl 2-acyl-[glycerolipid] (MNXM729058; metacycM:1-Linoleoyl-2-acyl-glycerolipids), C22H36O5*2, charge 0, SMILES [*]OC[C@@H](COC(=O)CCCCCCC/C=C\C/C=C\CCCCC)OC([*])=O
- H2O (WATER; mnx:WATER), H2O, charge 0, SMILES [H]O[H]

The same reaction in each source database:
- MetaCyc: a 1-oleoyl 2-acyl-[glycerolipid] + 2 a reduced ferredoxin [iron-sulfur] cluster + dioxygen + 2 H+ = a 1-linoleoyl 2-acyl-[glycerolipid] + 2 an oxidized ferredoxin [iron-sulfur] cluster + 2 H2O

Names: sn-1 oleoyl-lipid 12-desaturase
EC numbers: 1.14.19.45 (sn-1 oleoyl-lipid 12-desaturase)
Source identifiers: MetaCyc RXN-16386
MetaNetX MNXR120047
